quinolin-7-ol (cpd33922) in ModelSEED biochemistry

formula C9H7NO, charge 0, mass 145.16; SMILES Oc1ccc2cccnc2c1; InChIKey XCRPPAPDRUBKRJ-UHFFFAOYSA-N

Synonyms: 7-Chinolinol; 7-Hydroxyquinoline; 7-Quinolinol

MetaCyc CPD-15131; ChEBI 48980

Consumed in:
- H2O + Acceptor + quinolin-7-ol <=> Donor-H2 + 7-hydroxyquinolin-2(1H)-one (rxn43632)
- H2O + Sulfur-Acceptors + quinolin-7-ol <=> 2 H+ + Donor-H2 + 7-hydroxyquinolin-2(1H)-one (rxn49719)